TAF13 (SGD:S000004564)
Organism: Saccharomyces cerevisiae S288C
Type: Gene Ontology causal activity model

Annotated activities:
- TAF13 acts in transcription by RNA polymerase II [direct assay: PMID 12138208]
- TAF13 acts in RNA polymerase II preinitiation complex assembly [mutant phenotype: PMID 12840001]
Other statements:
- TAF13 (contributes to RNA polymerase II general transcription initiation factor activity) [curator inference: GO_REF:0000036]
- TAF13 (located in nucleus) [high throughput direct assay: PMID 11914276]
- TAF13 (part of transcription factor TFIID complex) [direct assay: PMID 15448131]